Organism: Salmonella paratyphi B (strain ATCC BAA-1250 / SPB7)

Member: Acyl carrier protein, gene acpP (SPAB_02327), UniProt A9N5L0
  Location: Cytoplasm
  Function: Carrier of the growing fatty acid chain in fatty acid biosynthesis.
  Evidence for the pathway: by sequence model
Member: 3-hydroxydecanoyl-[acyl-carrier-protein] dehydratase, gene fabA (SPAB_02491), UniProt A9N6X4, EC 4.2.1.59, 5.3.3.14
  a (3R)-hydroxyacyl-[ACP] = a (2E)-enoyl-[ACP] + H2O [RHEA:13097]
  (3R)-hydroxydecanoyl-[ACP] = (2E)-decenoyl-[ACP] + H2O [RHEA:41860]
  (2E)-decenoyl-[ACP] = (3Z)-decenoyl-[ACP] [RHEA:23568]
  Location: Cytoplasm
  Evidence for the pathway: by sequence model
Member: Beta-ketoacyl-[acyl-carrier-protein] synthase III, gene fabH (SPAB_02330), UniProt A9N5L3, EC 2.3.1.180
  malonyl-[ACP] + acetyl-CoA + H(+) = 3-oxobutanoyl-[ACP] + CO2 + CoA [RHEA:12080]
  Location: Cytoplasm
  Function: Catalyzes the condensation reaction of fatty acid synthesis by the addition to an acyl acceptor of two carbons from malonyl-ACP. Catalyzes the first condensation reaction which initiates fatty acid synthesis and may therefore play a role in governing the total rate of fatty acid production. Possesses both acetoacetyl-ACP synthase and acetyl transacylase activities. Its substrate specificity determines the biosynthesis of branched-chain and/or straight-chain of fatty acids.
  Evidence for the pathway: by sequence model

Pathway: fatty acid biosynthesis (lipid metabolism) in Salmonella paratyphi B (strain ATCC BAA-1250 / SPB7).
